Phosphorylation of ZBP1 by AURKB promotes PANoptosis (Human).
Organism: Homo sapiens
Type: Gene Ontology causal activity model

Steps, upstream to downstream:
1. protein serine/threonine kinase activity, enabled by AURKB [direct assay: PMID 41310329]
   input: ZBP1 [PMID 41310329]
   part of: positive regulation of programmed cell death [PMID 41310329]
   directly positively regulates (+) step 7 (ZBP1 left-handed Z-RNA immune receptor activity) [direct assay: PMID 41310329]; step 5 (ZBP1 left-handed Z-RNA immune receptor activity) [direct assay: PMID 41310329]; step 2 (ZBP1 left-handed Z-RNA immune receptor activity) [direct assay: PMID 41310329]

2. left-handed Z-RNA immune receptor activity, enabled by ZBP1 [sequence similarity: GO_REF:0000024]
   input: RIPK3 [GO_REF:0000024]
   occurs in: cytoplasm [PMID 16876127]
   part of: necroptotic signaling pathway [PMID 32200799]
   directly positively regulates (+) step 3 (RIPK3 protein serine/threonine kinase activity) [sequence similarity: GO_REF:0000024]

3. protein serine/threonine kinase activity, enabled by RIPK3 [direct assay: PMID 37884510]
   input: MLKL [PMID 37884510]
   occurs in: cytosol [PMID 22265413]
   part of: necroptotic signaling pathway [PMID 37884510]
   directly positively regulates (+) step 4 (MLKL wide pore channel activity) [direct assay: PMID 37884510]

4. wide pore channel activity, enabled by MLKL [direct assay: PMID 24703947]
   occurs in: plasma membrane [PMID 24703947]
   part of: execution phase of necroptosis [PMID 24703947]

5. left-handed Z-RNA immune receptor activity, enabled by ZBP1 [sequence similarity: GO_REF:0000024]
   occurs in: cytoplasm [PMID 16876127]
   part of: positive regulation of apoptotic process [PMID 40627395]
   indirectly positively regulates (+) step 6 (CASP8 cysteine-type endopeptidase activity) [sequence similarity: GO_REF:0000024]

6. cysteine-type endopeptidase activity, enabled by CASP8 [direct assay: PMID 16916640]
   occurs in: cytosol [PMID 17167422]
   part of: extrinsic apoptotic signaling pathway [PMID 21785459, PMID 35446120]

7. left-handed Z-RNA immune receptor activity, enabled by ZBP1 [sequence similarity: GO_REF:0000024]
   occurs in: cytoplasm [PMID 16876127]
   part of: positive regulation of pyroptotic inflammatory response [PMID 40627395]
   indirectly positively regulates (+) step 8 (NLRP3 cysteine-type endopeptidase activator activity) [sequence similarity: GO_REF:0000024]

8. cysteine-type endopeptidase activator activity, enabled by NLRP3 [direct assay: PMID 31189953]
   input: CASP1 [PMID 31189953]
   occurs in: membrane [PMID 30487600]
   part of: protein maturation (part of NLRP3 inflammasome complex assembly) [PMID 31189953]
   directly positively regulates (+) step 9 (CASP1 cysteine-type endopeptidase activity) [direct assay: PMID 31189953]

9. cysteine-type endopeptidase activity, enabled by CASP1 [direct assay: PMID 32109412]
   input: GSDMD [PMID 32109412]
   occurs in: cytosol [PMID 20197547]
   part of: protein maturation (part of positive regulation of inflammatory response) [PMID 32109412]
   directly positively regulates (+) step 10 (GSDMD phosphatidylinositol-4-phosphate binding) [direct assay: PMID 32109412]

10. phosphatidylinositol-4-phosphate binding, enabled by GSDMD [direct assay: PMID 36227980]
   occurs in: plasma membrane [PMID 36227980]
   part of: pyroptotic inflammatory response [PMID 36227980]
   directly positively regulates (+) step 11 (GSDMD wide pore channel activity) [direct assay: PMID 36227980]

11. wide pore channel activity, enabled by GSDMD [direct assay: PMID 33883744]
   input: IL18 [PMID 33883744]; IL1B [PMID 33883744]
   occurs in: plasma membrane [PMID 33883744]
   part of: protein secretion (part of positive regulation of inflammatory response (part of pyroptotic inflammatory response)) [PMID 33883744]

Gene products: AURKB, CASP1, CASP8, GSDMD, IL18, IL1B, MLKL, NLRP3, RIPK3, ZBP1